Caption: (A) Creation, (B) Recall, and (C) Update modes. Explained in text but some details follow: (A) Creation mode details: (1) Noise in the system prevents any ties of excitation of DG' cells during representation creation, so exactly K DG' cells fire. (2) Potentiation of synaptic weights of EC'in synapses on each DG' or CA3′ cell occurs in such a way that the weights of potentiating synapses sums to one; such normalization of weights is needed so that the representations of contexts created with larger numbers of EC'in neurons active do not dominate in later KWTA competitions. Other synapses potentiate in one step to fixed weights. (B) Recall mode details: (1) During production of the pre-recurrent CA3′ activity pattern CA3Ptrno, noise in the system prevents any ties of excitation, so at most, exactly K DG' cells fire. If the number of active neurons in CA3Ptrno is less than K0, CA3′ activity is extinguished until the next attribute is sampled. (2) The excitation evoked by recurrent collateral activity causes the K most excited CA3′ cells to fire to produce CA3Ptrn1 and higher order patterns with ties not being broken, so more than K cells may fire; allowance of more than K cells is necessary for convergence to the correct pattern (see Supplementary Material, Topic B). (3) When evidence for two patterns is exactly equal, CA3PtrnFnl will contain more than K active cells, and further downstream actions will be suppressed. (C) Update mode specifics: (1) EC'in–EC'out transmission is enabled bi-directionally (purple top block arrows) so that the representations of all currently sampled and recalled attributes will be active in both EC'in and ECout. (2) Transmission in a powerful “backward” pathway from CA3′ to DG' (up-pointing purple block arrow) and KTWA control of DG' firing are enabled. As a result, DG' activity mirrors CA3Pfnl, which will be the complete representation with no other cells active. (3) EC'in, DG', CA3′ and CA3′-EC'out synapses become LTP-susceptible, and all coactive EC'in-DG' and CA3′ synapses and all CA3′-ECout synapses become potentiated if they are not already so. As in representation creation, synaptic weights of active EC'in synapses on each active DG' and CA3′ cell are normalized to a sum of one. *Information flow in the biological dentate-CA3 pathway is usually considered to be only in the forward direction, and therefore the above use of “backward” transmission may seem biologically implausible. However, a backward pathway from CA3 to dentate has in fact been described (Scharfman, ; Myers and Scharfman, ), and there is also some evidence for retrograde chemical signaling across synapses in the forward pathway. Contractor et al. () that could imaginably trigger LTP at presynaptically active synapses on dentate neurons innervating active CA3 cells. We therefore do not consider this computationally motivated feature biologically implausible.
Paper: A Bayesian context fear learning algorithm/automaton. Franklin B. Krasne, et al. Front Behav Neurosci. 2015;9:112. PMC4445248, F2
Pathway figure: Creation, (B) Recall, and (C) Update modes
